Data on one enzyme class from the literature (BRENDA) (part 12 of 19)
Reaction: specific for a P1 residue that is hydrophobic, and P1' variable, but often Pro

Ki (continued):
- 0.000075 mM for Ace-TINlerNleQR (wild type enzyme, at pH 5.6 and 37°C); Human immunodeficiency virus 1 [Agniswamy 2019]
- 0.000075 mM for R-V-L-r-F-E-A-Nle (pH 5.0, 25°C, wild-type enzyme); Human immunodeficiency virus 1 [Liu 2005]
- 0.000075 mM for R-V-L-r-F-E-A-Nle (wild-type enzyme); Human immunodeficiency virus 1 [Tie 2005]
- 0.000078 mM for saquinavir (L10I/L63P/A71V/G73S/I84V/L90M mutant protein); Human immunodeficiency virus 1 [Nalam 2010]
- 0.000079 mM for 3-fluoro-N-[(2S,3R)-3-hydroxy-4-[[(3-methoxyphenyl)sulfonyl](thiophen-2-ylmethyl)amino]-1-phenylbutan-2-yl]-2-methylbenzamide (L10I/L63P/A71V/G73S/I84V/L90M mutant protein); Human immunodeficiency virus 1 [Nalam 2010]
- 0.0000837 mM for saquinavir (pH 5.0, 37°C, mutant enzyme G48V/L90M); Human immunodeficiency virus 1 [Ermolieff 1997]
- 0.000085 mM for 3-fluoro-N-[(2S,3R)-3-hydroxy-4-[[(3-methoxyphenyl)sulfonyl](thiophen-2-ylmethyl)amino]-1-phenylbutan-2-yl]-2-methylbenzamide (D30N/L63P/N88D mutant protein); Human immunodeficiency virus 1 [Nalam 2010]
- 0.000085 mM for 4,7-dibenzyl-5,6-dihydroxy-1,3-bis(naphthalen-1-ylmethyl)-1,3-diazepan-2-one; Human immunodeficiency virus 1 [Khedkar 2010]
- 0.000086 mM for tert-butoxycarbonyl-Phe-psi[S-CH(OH)CH2NH]-Phe-Glu-Phe-NH2 (mutant A71V/V82T/I84V enzyme); Human immunodeficiency virus 1 [Skalova 2006]
- 0.0000862 mM for (3S)-tetrahydrofuran-3-yl [(2S,3R)-4-[(4R)-5,5-dimethyl-4-[(2-methylbenzyl)carbamoyl]-1,3-thiazolidin-3-yl]-3-hydroxy-1-phenylbutan-2-yl]carbamate; Human immunodeficiency virus 1 [Ghosh 2010]
- 0.000089 mM for 4,7-dibenzyl-5,6-dihydroxy-1,3-bis(pyridin-4-ylmethyl)-1,3-diazepan-2-one; Human immunodeficiency virus 1 [Khedkar 2010]
- 0.00009 mM for saquinavir (L10I/G48V/I54V/L63P/V82A mutant protein); Human immunodeficiency virus 1 [Nalam 2010]
- 0.0000932 mM for ritonavir (pH 4.7, 37°C, recombinant V6 mutant I54V/I84V); Human immunodeficiency virus 1 [Clemente 2004]
- 0.000095 mM for N2-acetyl-N-[(2S,3R)-3-hydroxy-1-phenyl-4-[(thiophen-2-ylmethyl)[(2,4,5-trifluorophenyl)sulfonyl]amino]butan-2-yl]-L-alaninamide (L10I/L63P/A71V/G73S/I84V/L90M mutant protein); Human immunodeficiency virus 1 [Nalam 2010]
- 0.000097 mM for ritonavir (mutant V82F/I84V); Human immunodeficiency virus 1 [Mosebi 2008]
- 0.0001 mM for 4,7-dibenzyl-1,3-diethyl-5,6-dihydroxy-1,3-diazepan-2-one; Human immunodeficiency virus 1 [Khedkar 2010]
- 0.0001 mM for tert-butyl N-[(1S,2R)-1-benzyl-2-hydroxy-3-[(4S)-4-methyl-1,1-dioxo-8-(trifluoromethyl)-1,3,4,5-tetrahydro-2H-1lambda6,-2-benzothiazepin-2-yl]propyl]carbamate (in 50 mM sodium acetate, pH 5.5, 100 mM NaCl, 1 mg/ml bovine serum albumin, at 30°C); Human immunodeficiency virus 1 [Ganguly 2011]
- 0.00011 mM for ((S)-1-(N'-(3',5'-difluoro-biphenyl-4-ylmethyl)-N'-[(S)-3-hydroxy-3-((1S,2R)-2-hydroxyindan-1-ylcarbamoyl)-4-phenyl-butyl]-hydrazinocarbonyl)-2,2-dimethyl-propyl)-carbamic acid methyl ester (wild-type protein); Human immunodeficiency virus 1 [Mahalingam 2010]
- 0.00011 mM for 4,7-dibenzyl-1-decyl-5,6-dihydroxy-3-nonyl-1,3-diazepan-2-one; Human immunodeficiency virus 1 [Khedkar 2010]
- 0.000116 mM for nelfinavir (pH 4.7, 37°C, recombinant V6 mutant M46I); Human immunodeficiency virus 1 [Clemente 2004]
- 0.00012 mM for 4,4'-[(3S,4S)-pyrrolidine-3,4-diylbis[[4-(trifluoromethyl)benzyl]sulfamoyl]]dibenzamide (mutant I84V, pH 5.5); Human immunodeficiency virus 1 [Boettcher 2008]
- 0.000128 mM for N,N'-(3S,4S)-pyrrolidine-3,4-diylbis(4-amino-N-benzylbenzenesulfonamide) (mutant I84V, pH 5.5); Human immunodeficiency virus 1 [Boettcher 2008]
- 0.00013 mM for (2Z)-4,4,4-trifluoro-N-[(2S,3R)-3-hydroxy-1-phenyl-4-[(thiophen-2-ylmethyl)[(2,4,5-trifluorophenyl)sulfonyl]amino]butan-2-yl]-3-methylbut-2-enamide (D30N/L63P/N88D mutant protein); Human immunodeficiency virus 1 [Nalam 2010]
- 0.00013 mM for N-[(2S,3R)-4-[(cyclopropylmethyl)(furan-2-ylsulfonyl)amino]-3-hydroxy-1-phenylbutan-2-yl]-N'-methylbutanediamide (D30N/L63P/N88D mutant protein); Human immunodeficiency virus 1 [Nalam 2010]
- 0.00014 mM for (2Z)-4,4,4-trifluoro-N-[(2S,3R)-3-hydroxy-1-phenyl-4-[(thiophen-2-ylmethyl)[(2,4,5-trifluorophenyl)sulfonyl]amino]butan-2-yl]-3-methylbut-2-enamide (L10I/G48V/I54V/L63P/V82A mutant protein); Human immunodeficiency virus 1 [Nalam 2010]
- 0.00014 mM for 3,4-dihydroxy-N-[(2S,3R)-3-hydroxy-4-[[(3-methoxyphenyl)sulfonyl](thiophen-2-ylmethyl)amino]-1-phenylbutan-2-yl]benzamide (L10I/L63P/A71V/G73S/I84V/L90M mutant protein); Human immunodeficiency virus 1 [Nalam 2010]
- 0.00014 mM for 4,7-dibenzyl-5,6-dihydroxy-1,3-bis(pyridin-2-ylmethyl)-1,3-diazepan-2-one; Human immunodeficiency virus 1 [Khedkar 2010]
- 0.000141 mM for N-[(1S,2R)-1-benzyl-3-[(butylsulfonyl)(3-chlorobenzyl)amino]-2-hydroxypropyl]-2,3-dichlorobenzamide; Human immunodeficiency virus 1 [Altman 2008a]
- 0.00016 mM for 4,7-dibenzyl-5,6-dihydroxy-1,3-bis(4-methoxybenzyl)-1,3-diazepan-2-one; Human immunodeficiency virus 1 [Khedkar 2010]
- 0.000178 mM for MVT-101; Human immunodeficiency virus 1 [Ringe 1994]
- 0.000186 mM for tert-butyl N-[(1S,2R)-1-benzyl-2-hydroxy-3-[(4S)-4-methyl-1,1-dioxo-7-(trifluoromethyl)-1,3,4,5-tetrahydro-2H-1lambda6,-2-benzothiazepin-2-yl]propyl]carbamate (in 50 mM sodium acetate, pH 5.5, 100 mM NaCl, 1 mg/ml bovine serum albumin, at 30°C); Human immunodeficiency virus 1 [Ganguly 2011]
- 0.000219 mM for indinavir (mutant V82F/I84V); Human immunodeficiency virus 1 [Mosebi 2008]
- 0.00023 mM for R-V-L-r-F-E-A-Nle (pH 5.0, 25°C, mutant I50V); Human immunodeficiency virus 1 [Liu 2005]
- 0.00024 mM for 4,7-dibenzyl-1,3-bis(2-chlorobenzyl)-5,6-dihydroxy-1,3-diazepan-2-one; Human immunodeficiency virus 1 [Khedkar 2010]
- 0.00026 mM for 3-fluoro-N-[(2S,3R)-3-hydroxy-4-[[(3-methoxyphenyl)sulfonyl](thiophen-2-ylmethyl)amino]-1-phenylbutan-2-yl]-2-methylbenzamide (L10I/G48V/I54V/L63P/V82A mutant protein); Human immunodeficiency virus 1 [Nalam 2010]
- 0.00026 mM for 4,4'-[(3S,4S)-pyrrolidine-3,4-diylbis(benzylsulfamoyl)]dibenzamide (wild-type, pH 5.5); Human immunodeficiency virus 1 [Boettcher 2008]
- 0.00026 mM for 4,4'-[(3S,4S)-pyrrolidine-3,4-diylbis[[4-(trifluoromethyl)benzyl]sulfamoyl]]dibenzamide (mutant I50V, pH 5.5); Human immunodeficiency virus 1 [Boettcher 2008]
- 0.00026 mM for 4,7-dibenzyl-1,3-diheptyl-5,6-dihydroxy-1,3-diazepan-2-one; Human immunodeficiency virus 1 [Khedkar 2010]
- 0.00027 mM for N,N'-(3S,4S)-pyrrolidine-3,4-diylbis(4-amino-N-benzylbenzenesulfonamide) (wild-type, pH 5.5); Human immunodeficiency virus 1 [Boettcher 2008]
- 0.00027 mM for N2-acetyl-N-[(2S,3R)-3-hydroxy-1-phenyl-4-[(thiophen-2-ylmethyl)[(2,4,5-trifluorophenyl)sulfonyl]amino]butan-2-yl]-L-alaninamide (L10I/G48V/I54V/L63P/V82A mutant protein); Human immunodeficiency virus 1 [Nalam 2010]
- 0.000275 mM for R-V-L-r-F-E-A-Nle (mutant I84V enzyme); Human immunodeficiency virus 1 [Tie 2005]
- 0.000289 mM for indinavir (pH 4.7, 37°C, recombinant V6 mutant I84V); Human immunodeficiency virus 1 [Clemente 2004]
- 0.00033 mM for N,N'-(3S,4S)-pyrrolidine-3,4-diylbis[N-(4-iodobenzyl)benzenesulfonamide] (mutant I84V, pH 5.5); Human immunodeficiency virus 1 [Boettcher 2008]
- 0.00033 mM for R-V-L-r-F-E-A-Nle (pH 5.0, 25°C, mutant G73S); Human immunodeficiency virus 1 [Liu 2005]
- 0.00035 mM for phenyl N-[(1R,2S)-1-benzyl-2-hydroxy-3-[(4S)-4-methyl-1,1-dioxo-1,3,4,5-tetrahydro-2H-1lambda6,2-benzothiazepin-2-yl]propyl]carbamate (in 50 mM sodium acetate, pH 5.5, 100 mM NaCl, 1 mg/ml bovine serum albumin, at 30°C); Human immunodeficiency virus 1 [Ganguly 2011]
- 0.00036 mM for N-[(2S,3R)-4-[(cyclopropylmethyl)[(3-methoxyphenyl)sulfonyl]amino]-3-hydroxy-1-phenylbutan-2-yl]-N'-methylbutanediamide (L10I/G48V/I54V/L63P/V82A mutant protein); Human immunodeficiency virus 1 [Nalam 2010]
- 0.000372 mM for N-[(2S,3R)-4-[(cyclopropylmethyl)[(3-methoxyphenyl)sulfonyl]amino]-3-hydroxy-1-phenylbutan-2-yl]-N'-methylbutanediamide (L10I/L63P/A71V/G73S/I84V/L90M mutant protein); Human immunodeficiency virus 1 [Nalam 2010]
- 0.00038 mM for 3,4-dihydroxy-N-[(2S,3R)-3-hydroxy-4-[[(3-methoxyphenyl)sulfonyl](thiophen-2-ylmethyl)amino]-1-phenylbutan-2-yl]benzamide (L10I/G48V/I54V/L63P/V82A mutant protein); Human immunodeficiency virus 1 [Nalam 2010]
- 0.00039 mM for N,N'-(3S,4S)-pyrrolidine-3,4-diylbis[N-(4-iodobenzyl)benzenesulfonamide] (wild-type, pH 5.5); Human immunodeficiency virus 1 [Boettcher 2008]
- 0.000398 mM for indinavir (pH 4.7, 37°C, recombinant V6 mutant I54V); Human immunodeficiency virus 1 [Clemente 2004]
- 0.00043 mM for N2-[(2S)-2-[(3R)-5-[(1S)-1-(L-alanylamino)ethyl]-3-benzyl-2,3,6,7-tetrahydro-1H-azepin-1-yl]propanoyl]-N-[(1S,2S,4R)-1-benzyl-2-hydroxy-4-[5-(2-methylpropanoyl)-1H-imidazol-2-yl]-5-phenylpentyl]-L-valinamide; Human immunodeficiency virus 1 [Gohda 2006]
- 0.00046 mM for N-methyl bis-[N-(2,2-dimethyl-8,8a-dihydro-3aH-indeno[(1S,2R)-1,2]-oxazol-3-yl) 2R-benzyl-3-yl propianamide] sulfoximine; Human immunodeficiency virus 1 [Lu 2010]
- 0.00051 mM for N-[(1S,2R)-1-benzyl-2-hydroxy-3-[[(3-methoxyphenyl)sulfonyl](thiophen-2-ylmethyl)amino]propyl]-2,4,5-trifluoro-3-hydroxybenzamide; Human immunodeficiency virus 1 [Altman 2008a]
- 0.000514 mM for RVLrFEANle (mutant enzyme PRS17, at pH 5.6 and 37°C); Human immunodeficiency virus 1 [Agniswamy 2019]
- 0.00053 mM for Ace-T-I-Nle-r-Nle-Q-R (mutant V82A enzyme); Human immunodeficiency virus 1 [Tie 2005]
- 0.00053 mM for RVLrFEANle (mutant enzyme PRV82A, at pH 5.6 and 37°C); Human immunodeficiency virus 1 [Agniswamy 2019]
- 0.000563 mM for nelfinavir (pH 4.7, 37°C, recombinant V6 mutant M46I/I54V/I84V); Human immunodeficiency virus 1 [Clemente 2004]
- 0.00058 mM for N-[(1S,2R)-1-benzyl-2-hydroxy-3-[[(3-methoxyphenyl)sulfonyl](thiophen-2-ylmethyl)amino]propyl]-2-methylbenzamide; Human immunodeficiency virus 1 [Altman 2008a]
- 0.0006 mM for (1-Benzyl-3-benzylcarbamoyl-3,3-difluoro-2-oxo-propyl)-carbamic acid benzyl ester; Human immunodeficiency virus 1 [Vacca 1994]
- 0.00061 mM for (2E)-N-[(1S,2R)-1-benzyl-2-hydroxy-3-[(thiophen-2-ylmethyl)[(2,4,5-trifluorophenyl)sulfonyl]amino]propyl]-4-oxopent-2-enamide; Human immunodeficiency virus 1 [Altman 2008a]
- 0.00065 mM for N-[(1S,2R)-1-benzyl-3-[(butylsulfonyl)(3-chlorobenzyl)amino]-2-hydroxypropyl]-2-bromo-3-methylbenzamide; Human immunodeficiency virus 1 [Altman 2008a]
- 0.00067 mM for (2Z)-4,4,4-trifluoro-N-[(2S,3R)-3-hydroxy-1-phenyl-4-[(thiophen-2-ylmethyl)[(2,4,5-trifluorophenyl)sulfonyl]amino]butan-2-yl]-3-methylbut-2-enamide (L10I/L63P/A71V/G73S/I84V/L90M mutant protein); Human immunodeficiency virus 1 [Nalam 2010]
- 0.00079 mM for 4,7-dibenzyl-5,6-dihydroxy-1,3-bis(2-methoxyethyl)-1,3-diazepan-2-one; Human immunodeficiency virus 1 [Khedkar 2010]
- 0.001 mM for N,N'-(3S,4S)-pyrrolidine-3,4-diylbis(4-amino-N-benzylbenzenesulfonamide) (mutant I50V, pH 5.5); Human immunodeficiency virus 1 [Boettcher 2008]
- 0.001 mM for tert-butoxycarbonyl-Phe-psi[S-CH(OH)CH2NH]-Phe-Gln-Phe-NH2 (mutant A71V/V82T/I84V enzyme); Human immunodeficiency virus 1 [Skalova 2006]
- 0.0011 mM for 4,7-dibenzyl-1,3-bis(2-ethoxyethyl)-5,6-dihydroxy-1,3-diazepan-2-one; Human immunodeficiency virus 1 [Khedkar 2010]
- 0.0011 mM for N-[(1S,2R)-1-benzyl-2-hydroxy-3-[(thiophen-2-ylmethyl)[(2,4,5-trifluorophenyl)sulfonyl]amino]propyl]pyridazine-4-carboxamide; Human immunodeficiency virus 1 [Altman 2008a]
- 0.0011 mM for N-[(1S,2R)-1-benzyl-2-hydroxy-3-[[(3-methoxyphenyl)sulfonyl](thiophen-2-ylmethyl)amino]propyl]-3,4,5-trihydroxybenzamide; Human immunodeficiency virus 1 [Altman 2008a]
- 0.00124 mM for methyl (S)-1-(2-((R)-3-benzyl-3-hydroxy-4-((S)-3-methyl-1-(methylamino)-1-oxobutan-2-ylamino)-4-oxobutyl)-2-(4-bromobenzyl)hydrazinyl)-3,3-dimethyl-1-oxobutan-2-ylcarbamate (wild-type protein); Human immunodeficiency virus 1 [Mahalingam 2010]
- 0.001259 mM for nelfinavir (pH 4.7, 37°C, recombinant V6 mutant I54V/I84V); Human immunodeficiency virus 1 [Clemente 2004]
- 0.0013 mM for N-[(2S,3R)-4-[(cyclopropylmethyl)(furan-2-ylsulfonyl)amino]-3-hydroxy-1-phenylbutan-2-yl]-N'-methylbutanediamide (L10I/G48V/I54V/L63P/V82A mutant protein); Human immunodeficiency virus 1 [Nalam 2010]
- 0.0014 mM for 4,4'-[(3S,4S)-pyrrolidine-3,4-diylbis(benzylsulfamoyl)]dibenzamide (mutant I50V, pH 5.5); Human immunodeficiency virus 1 [Boettcher 2008]
- 0.0014 mM for N,N'-(3S,4S)-pyrrolidine-3,4-diylbis[N-(4-iodobenzyl)benzenesulfonamide] (mutant I50V, pH 5.5); Human immunodeficiency virus 1 [Boettcher 2008]
- 0.0016 mM for 4-[[(6-[[(4-aminothiophen-2-yl)carbonyl]amino]-1,3-benzoxazol-2-yl)carbonyl]amino]thiophene-2-carboxylic acid (wild-type protein); Human immunodeficiency virus 1 [Chang 2010]
- 0.0017 mM for 4,7-dibenzyl-5,6-dihydroxy-1,3-bis[4-(hydroxymethyl)benzyl]-1,3-diazepan-2-one; Human immunodeficiency virus 1 [Khedkar 2010]
- 0.0019 mM for 4,7-dibenzyl-5,6-dihydroxy-1,3-bis(2-methoxybenzyl)-1,3-diazepan-2-one; Human immunodeficiency virus 1 [Khedkar 2010]
- 0.001963 mM for indinavir (pH 4.7, 37°C, recombinant V6 mutant M46I); Human immunodeficiency virus 1 [Clemente 2004]
- 0.00217 mM for Ace-T-I-Nle-r-Nle-Q-R (wild-type enzyme); Human immunodeficiency virus 1 [Tie 2005]
- 0.00217 mM for RVLrFEANle (wild type enzyme, at pH 5.6 and 37°C); Human immunodeficiency virus 1 [Agniswamy 2019]
- 0.0022 mM for methyl (S)-1-(2-((R)-3-benzyl-4-((S)-3,3-dimethyl-1-(methylamino)-1-oxobutan-2-ylamino)-3-hydroxy-4-oxobutyl)-2-(4-bromobenzyl)hydrazinyl)-3,3-dimethyl-1-oxobutan-2-ylcarbamate (wild-type protein); Human immunodeficiency virus 1 [Mahalingam 2010]
- 0.0024 mM for N-[(1S,2R)-1-benzyl-2-hydroxy-3-[(thiophen-2-ylmethyl)[(2,4,5-trifluorophenyl)sulfonyl]amino]propyl]-2-thiophen-3-ylacetamide; Human immunodeficiency virus 1 [Altman 2008a]
- 0.002755 mM for methyl (7S,10R,16S)-10-benzyl-13-(4-bromobenzyl)-10-hydroxy-7-isopropyl-17,17-dimethyl-6,9,15-trioxo-2-oxa-5,8,13,14-tetraazaoctadecan-16-ylcarbamate (wild-type protein); Human immunodeficiency virus 1 [Mahalingam 2010]
- 0.0029 mM for N-[(2S,3R)-4-[(cyclopropylmethyl)(furan-2-ylsulfonyl)amino]-3-hydroxy-1-phenylbutan-2-yl]-N'-methylbutanediamide (L10I/L63P/A71V/G73S/I84V/L90M mutant protein); Human immunodeficiency virus 1 [Nalam 2010]
- 0.002914 mM for indinavir (pH 4.7, 37°C, recombinant V6 mutant M46I/I54V/I84V); Human immunodeficiency virus 1 [Clemente 2004]
- 0.004 mM for 4,7-dibenzyl-5,6-dihydroxy-1,3-bis[2-(morpholin-4-yl)ethyl]-1,3-diazepan-2-one; Human immunodeficiency virus 1 [Khedkar 2010]
- 0.004 mM for ganomycin B; Human immunodeficiency virus 1 [El Dine 2009]
- 0.004235 mM for indinavir (pH 4.7, 37°C, recombinant V6 mutant I54V/I84V); Human immunodeficiency virus 1 [Clemente 2004]
- 0.0058 mM for 4,7-dibenzyl-5,6-dihydroxy-1,3-dimethyl-1,3-diazepan-2-one; Human immunodeficiency virus 1 [Khedkar 2010]
- 0.0061 mM for methyl 4-[([6-[([4-[(tert-butoxycarbonyl)amino]thiophen-2-yl]carbonyl)amino]-1,3-benzoxazol-2-yl]carbonyl)amino]thiophene-2-carboxylate (wild-type protein); Human immunodeficiency virus 1 [Chang 2010]
- 0.0078 mM for 4,7-dibenzyl-5,6-dihydroxy-1,3-bis[2-(2-methoxyethoxy)ethyl]-1,3-diazepan-2-one; Human immunodeficiency virus 1 [Khedkar 2010]
- 0.012 mM for (3R)-N-[(1S,2R)-1-benzyl-2-hydroxy-3-[[(5-methylisoxazol-4-yl)sulfonyl](thiophen-2-ylmethyl)amino]propyl]-3-methylpent-4-enamide; Human immunodeficiency virus 1 [Altman 2008a]
- 0.013 mM for (2E)-N-[(1S,2R)-1-benzyl-2-hydroxy-3-[[(5-methylisoxazol-4-yl)sulfonyl](thiophen-2-ylmethyl)amino]propyl]-4,4,4-trifluoro-3-methylbut-2-enamide; Human immunodeficiency virus 1 [Altman 2008a]
- 0.013 mM for Ace-T-I-Nle-r-Nle-Q-R (mutant I84V enzyme); Human immunodeficiency virus 1 [Tie 2005]
- 0.015 mM for UCSF8; Human immunodeficiency virus 1 [Ringe 1994]
- 0.0221 mM for V-S-F-N-F-r-P-Q-I-T-K-K (wild-type enzyme); Human immunodeficiency virus 1 [Tie 2005]
- 0.025 mM for Glu-Asp-Phe (25°C, pH 4.25); Human immunodeficiency virus 1 [Louis 1998]
- 0.0262 mM for (S)-1-benzyl-3-(1-benzyl-2-oxo-ethyl)-1-piperidin-1-yl-urea; Human immunodeficiency virus 1 [Waibel 2009]
- 0.0282 mM for R-P-G-N-F-r-L-Q-S-R-P (mutant V82A enzyme); Human immunodeficiency virus 1 [Tie 2005]
- 0.0343 mM for (S,S)-1-[1-benzyl-3-(1-benzyl-2-oxo-ethyl)-ureido]-pyrrolidine-2-carboxylic acid tert-butylamide; Human immunodeficiency virus 1 [Waibel 2009]
- 0.0363 mM for V-S-F-N-F-r-P-Q-I-T-K-K (mutant V82A enzyme); Human immunodeficiency virus 1 [Tie 2005]
- 0.043 mM for Asp-Asp-Phe (25°C, pH 4.4); Human immunodeficiency virus 1 [Louis 1998]
- 0.0466 mM for V-S-F-N-F-r-P-Q-I-T-K-K (mutant I84V enzyme); Human immunodeficiency virus 1 [Tie 2005]
- 0.05 mM for Glu-Asp-Leu (25°C, pH 4.25); Human immunodeficiency virus 1 [Louis 1998]
- 0.055 mM for Phe-Asp-Asp-Phe (25°C, pH 4.4); Human immunodeficiency virus 1 [Louis 1998]
- 0.064 mM for GEDLAF (25°C, pH 4.25); Human immunodeficiency virus 1 [Louis 1998]
- 0.07 mM for ATBI (recombinant ATBI); Human immunodeficiency virus 1 [Vathipadiekal 2010]
- 0.0967 mM for R-P-G-N-F-r-L-Q-S-R-P (wild-type enzyme); Human immunodeficiency virus 1 [Tie 2005]
- 0.098 mM for FLREDLAF (25°C, pH 4.25); Human immunodeficiency virus 1 [Louis 1998]
- 0.099 mM for 1-[(3R)-3-benzyl-3-([N-[(benzyloxy)carbonyl]-L-valyl]amino)-4-oxobutyl]-L-prolyl-N-tert-butyl-L-valinamide; Human immunodeficiency virus 1 [Waibel 2009]
- 0.14 mM for Asp-Asp-Leu (25°C, pH 4.25); Human immunodeficiency virus 1 [Louis 1998]
- 0.1486 mM for (S,S,S,S)-1-[1-benzyl-3-(1-benzyl-2-oxo-ethyl)-ureido]-pyrrolidine-2-carboxylic acid [1-(1-tert-butylcarbamoyl-2-methyl-propylcarbamoyl)-2-methyl-butyl]-amide; Human immunodeficiency virus 1 [Waibel 2009]
- 0.16 mM for Glu-Asp-Leu-Ala (25°C, pH 4.25); Human immunodeficiency virus 1 [Louis 1998]
- 0.23 mM for Asp-Glu-Leu (25°C, pH 4.25); Human immunodeficiency virus 1 [Louis 1998]
- 0.27 mM for Asp-Leu-Ala-Phe (25°C, pH 4.25); Human immunodeficiency virus 1 [Louis 1998]
- 0.292 mM for 1-(benzyl[[(2S)-1-oxo-3-phenylpropan-2-yl]carbamoyl]amino)-L-prolyl-N-tert-butyl-L-valinamide; Human immunodeficiency virus 1 [Waibel 2009]
- 0.31 mM for Glu-Glu-Leu (25°C, pH 4.25); Human immunodeficiency virus 1 [Louis 1998]
- 0.461 mM for (R)-1-benzyl-3-(1-benzyl-2-oxo-ethyl)-1-piperidin-1-yl-urea; Human immunodeficiency virus 1 [Waibel 2009]
- 0.5 mM for E-R-Q-A-N-r-F-L-G-K-I (above, wild-type enzyme, mutant V82A enzyme, and mutant I84V enzyme); Human immunodeficiency virus 1 [Tie 2005]
- 0.5 mM for R-P-G-N-F-r-L-Q-S-R-P (above, mutant I84V enzyme); Human immunodeficiency virus 1 [Tie 2005]
- 0.574 mM for 1-[(3R)-3-benzyl-3-([N-[(benzyloxy)carbonyl]-L-valyl]amino)-4-oxobutyl]-N-tert-butyl-L-prolinamide; Human immunodeficiency virus 1 [Waibel 2009]
- 0.97 mM for Asp-Asp (25°C, pH 4.25); Human immunodeficiency virus 1 [Louis 1998]
- 2.01 mM for Glu-Lys-Phe (25°C, pH 4.25); Human immunodeficiency virus 1 [Louis 1998]
- 3.07 mM for Glu-Asn-Leu (25°C, pH 4.25); Human immunodeficiency virus 1 [Louis 1998]
- 3.36 mM for Arg-Glu-Asp (25°C, pH 4.25); Human immunodeficiency virus 1 [Louis 1998]
- for bis-[(L-valine-N-methylamide)-2-phenyl-3-yl-propionamide] sulfide (87% inhibition at 0.01 mM); Human immunodeficiency virus 1 [Lu 2010]
- for bis-[(L-valine-N-methylamide)-2-phenyl-3-yl-propionamide] sulfoxide (90% inhibition at 0.01 mM); Human immunodeficiency virus 1 [Lu 2010]
- for bis-[(L-valine-N-methylamide)-2-phenyl-3-yl-propionamide] sulfoximine (99% inhibition at 0.01 mM); Human immunodeficiency virus 1 [Lu 2010]
- for bis-[[N-(2R)-phenylglycinol]-2-phenyl-3-yl-propionamide] sulfide (51% inhibition at 0.01 mM); Human immunodeficiency virus 1 [Lu 2010]
- for bis-[[N-(2R)-phenylglycinol]-2-phenyl-3-yl-propionamide] sulfoxide (50% inhibition at 0.01 mM); Human immunodeficiency virus 1 [Lu 2010]
- for bis-[[N-(2R)-phenylglycinol]-2-phenyl-3-yl-propionamide]sulfoximine (54% inhibition at 0.01 mM); Human immunodeficiency virus 1 [Lu 2010]
- for bis-[[N-(2S)-phenylglycinol]-2-phenyl-3-yl-propionamide] sulfide (41% inhibition at 0.01 mM); Human immunodeficiency virus 1 [Lu 2010]
- for bis-[[N-(2S)-phenylglycinol]-2-phenyl-3-yl-propionamide] sulfoxide (47% inhibition at 0.01 mM); Human immunodeficiency virus 1 [Lu 2010]
- for bis-[[N-(2S)-phenylglycinol]-2-phenyl-3-yl-propionamide] sulfoximine (87% inhibition at 0.01 mM); Human immunodeficiency virus 1 [Lu 2010]

IC50:
- the IC50 values for 3-[(8Z)-pentadec-8-en-1-yl]phenol, 3-[(10Z)-heptadec-10-en-1-yl]phenol, 3-tridecylphenol, and 3-pentadecylphenol are above 100 microM; Human immunodeficiency virus 1 [Lee 2008a]
- 0.000000006 mM for (5S)-3-[3-(acetylamino)phenyl]-N-[(1S,2R)-3-[(6-benzothiazolylsulfonyl)(2-methylpropyl)amino]-2-hydroxy-1-(phenylmethyl)-propyl]-2-oxooxazolidine-5-carboxamide (wild type enzyme, in 0.1 M sodium acetate, 1 M sodium chloride, 1 mM EDTA, 1 mM dithiothreitol, 2% (v/v) DMSO, and 1 mg/ml bovine serum albumin, at pH 4.7 and 22°C); Human immunodeficiency virus 1 [Ali 2010]
- 0.000000007 mM for N-[(2S,6S)-6-[[(4-aminophenyl)sulfonyl](3-methylbutyl)amino]-7-hydroxyheptan-2-yl]-Nalpha-(methoxycarbonyl)-beta-phenyl-L-phenylalaninamide (pH and temperature not specified in the publication); Human immunodeficiency virus 1 [Jones 2010]
- 0.000000008 mM for (5S)-3-(3-aminophenyl)-N-[(1S,2R)-3-[(6-benzothiazolylsulfonyl)-(2-methylpropyl)amino]-2-hydroxy-1-(phenylmethyl)propyl]-2-oxooxazolidine-5-carboxamide (wild type enzyme, in 0.1 M sodium acetate, 1 M sodium chloride, 1 mM EDTA, 1 mM dithiothreitol, 2% (v/v) DMSO, and 1 mg/ml bovine serum albumin, at pH 4.7 and 22°C); Human immunodeficiency virus 1 [Ali 2010]
- 0.000000008 mM for darunavir (wild type enzyme, in 0.1 M sodium acetate, 1 M sodium chloride, 1 mM EDTA, 1 mM dithiothreitol, 2% (v/v) DMSO, and 1 mg/ml bovine serum albumin, at pH 4.7 and 22°C); Human immunodeficiency virus 1 [Ali 2010]
- 0.000000013 mM for N-[(3S,7S)-7-[[(4-aminophenyl)sulfonyl](3-methylbutyl)amino]-1,8-dihydroxyoctan-3-yl]-Nalpha-(methoxycarbonyl)-beta-phenyl-L-phenylalaninamide (pH and temperature not specified in the publication); Human immunodeficiency virus 1 [Jones 2010]
- 0.000000015 mM for (5S)-N-[(1S,2R)-3-[(6-benzothiazolylsulfonyl)(2-methylpropyl)-amino]-2-hydroxy-1-(phenylmethyl)propyl]-3-(3-nitrophenyl)-2-oxooxazolidine-5-carboxamide (wild type enzyme, in 0.1 M sodium acetate, 1 M sodium chloride, 1 mM EDTA, 1 mM dithiothreitol, 2% (v/v) DMSO, and 1 mg/ml bovine serum albumin, at pH 4.7 and 22°C); Human immunodeficiency virus 1 [Ali 2010]
- 0.000000016 mM for N-[(3S,7S)-7-[[(4-aminophenyl)sulfonyl](3-methylbutyl)amino]-8-hydroxyoctan-3-yl]-Nalpha-(methoxycarbonyl)-beta-phenyl-L-phenylalaninamide (pH and temperature not specified in the publication); Human immunodeficiency virus 1 [Jones 2010]
- 0.000000025 mM for darunavir (mutant enzyme L10I/L63P/A71V/G73S/I84V/L90M, in 0.1 M sodium acetate, 1 M sodium chloride, 1 mM EDTA, 1 mM dithiothreitol, 2% (v/v) DMSO, and 1 mg/ml bovine serum albumin, at pH 4.7 and 22°C); Human immunodeficiency virus 1 [Ali 2010]
- 0.000000026 mM for (5S)-N-[(1S,2R)-3-[(6-benzothiazolylsulfonyl)(2-methylpropyl)-amino]-2-hydroxy-1-((phenylmethyl)propyl)aminocarbonyl]-2-oxo-((3-oxazolidinyl)phenyl)carbamic acid methyl ester (mutant enzyme L10I/L63P/A71V/G73S/I84V/L90M, in 0.1 M sodium acetate, 1 M sodium chloride, 1 mM EDTA, 1 mM dithiothreitol, 2% (v/v) DMSO, and 1 mg/ml bovine serum albumin, at pH 4.7 and 22°C); Human immunodeficiency virus 1 [Ali 2010]
- 0.00000003 mM for 1-[2-Hydroxy-4-(2-hydroxy-indan-1-ylcarbamoyl)-5-phenyl-pentyl]-4-(quinoline-8-sulfonyl)-piperazine-2-carboxylic acid tert-butylamide (IC50: 0.03 nM); Human immunodeficiency virus 1 [Vacca 1994]
- 0.00000003 mM for N-[(5S)-5-[[(4-aminophenyl)sulfonyl](3-methylbutyl)amino]-6-hydroxyhexyl]-Nalpha-(methoxycarbonyl)-beta-phenyl-L-phenylalaninamide (pH and temperature not specified in the publication); Human immunodeficiency virus 1 [Jones 2010]
- 0.00000009 mM for lopinavir (wild type enzyme, in 0.1 M sodium acetate, 1 M sodium chloride, 1 mM EDTA, 1 mM dithiothreitol, 2% (v/v) DMSO, and 1 mg/ml bovine serum albumin, at pH 4.7 and 22°C); Human immunodeficiency virus 1 [Ali 2010]
- 0.0000001 mM for 4-oxo-4H-chromene-2-carboxylic acid (1-{1-benzyl-3-[3-benzyl-1-(2-hydroxy-5-methyl-cyclopentyl)-2-oxo-pyrrolidin-3-yl]-2-hydroxy-propylcarbamoyl}-2-methyl-propyl)-amide (IC50: 0.1 nM); Human immunodeficiency virus 1 [Vacca 1994]
- 0.0000001 mM for N-[(3S,7S)-7-[[(4-aminophenyl)sulfonyl](3-methylbutyl)amino]-8-hydroxy-2-methyloctan-3-yl]-Nalpha-(methoxycarbonyl)-beta-phenyl-L-phenylalaninamide (pH and temperature not specified in the publication); Human immunodeficiency virus 1 [Jones 2010]
- 0.0000001 mM for N-[(4S,8S)-8-[[(4-aminophenyl)sulfonyl](3-methylbutyl)amino]-9-hydroxynonan-4-yl]-Nalpha-(methoxycarbonyl)-beta-phenyl-L-phenylalaninamide (pH and temperature not specified in the publication); Human immunodeficiency virus 1 [Jones 2010]
- 0.00000012 mM for saquinavir (wild-type); Human immunodeficiency virus 1 [Mosebi 2008]
- 0.00000013 mM for 1-[2-Hydroxy-4-(2-hydroxy-indan-1-ylcarbamoyl)-5-phenyl-pentyl]-4-(4-oxo-4H-chromene-2-carbonyl)-piperazine-2-carboxylic acid tert-butylamide (IC50: 0.13 nM); Human immunodeficiency virus 1 [Vacca 1994]
- 0.00000028 mM for saquinavir (mutant V82A); Human immunodeficiency virus 1 [Mosebi 2008]
- 0.0000003 mM for (2S,2'S)-N,N'-[(2S,3R,4R,5S)-3,4-dihydroxy-1,6-diphenylhexane-2,5-diyl]bis(2-[[(2S)-3-(tert-butylsulfonyl)-2-(naphthalen-1-ylmethyl)propanoyl]amino]-3-methylbutanamide); Human immunodeficiency virus 1 [da Cunha 2009]
- 0.0000003 mM for (S,2S,2'S,3R,3'R)-N,N'-((2S,3R,4R,5S)-3,4-dihydroxy-1,6-diphenylhexane-2,5-diyl)bis(2-((S)-3-(tert-butylsulfonyl)-2-(naphthalen-1-ylmethyl)propanamido)-3-hydroxybutanamide); Human immunodeficiency virus 1 [da Cunha 2009]
- 0.0000003 mM for (S,2S,2'S,3R,3'R)-N,N'-((2S,3R,4R,5S)-3,4-dihydroxy-1,6-diphenylhexane-2,5-diyl)bis(2-((S)-3-(tert-butylsulfonyl)-2-(naphthalen-1-ylmethyl)propanamido)-3-methylpentanamide); Human immunodeficiency virus 1 [da Cunha 2009]
- 0.0000003 mM for 2,5-bis[[(2S)-2-[[(2S)-3-(tert-butylsulfonyl)-2-(naphthalen-1-ylmethyl)propanoyl]amino]-2-cyclopentylacetyl]amino]-1,2,5,6-tetradeoxy-1,6-diphenyl-L-iditol; Human immunodeficiency virus 1 [da Cunha 2009]
- 0.00000034 mM for (2S,2'S)-N,N'-[(2S,3R,4R,5S)-3,4-dihydroxy-1,6-diphenylhexane-2,5-diyl]bis(2-[[(2S)-3-(tert-butylsulfonyl)-2-(4-methoxybenzyl)propanoyl]amino]-3-methylbutanamide); Human immunodeficiency virus 1 [da Cunha 2009]
- 0.0000004 mM for (2S,2'S)-N,N'-[(2S,3R,4R,5S)-1,6-bis(1,3-benzodioxol-5-yl)-3,4-dihydroxyhexane-2,5-diyl]bis(2-[[(2S)-3-(tert-butylsulfonyl)-2-(naphthalen-1-ylmethyl)propanoyl]amino]-3-methylbutanamide); Human immunodeficiency virus 1 [da Cunha 2009]
- 0.0000004 mM for (2S,2'S)-N,N'-[(2S,3R,4R,5S)-3,4-dihydroxy-1,6-diphenylhexane-2,5-diyl]bis(2-[[(2S)-3-(tert-butylsulfonyl)-2-(naphthalen-1-ylmethyl)propanoyl]amino]pentanamide); Human immunodeficiency virus 1 [da Cunha 2009]
- 0.0000004 mM for N-[(2R,6S)-6-[[(4-aminophenyl)sulfonyl](3-methylbutyl)amino]-7-hydroxyheptan-2-yl]-Nalpha-(methoxycarbonyl)-beta-phenyl-L-phenylalaninamide (pH and temperature not specified in the publication); Human immunodeficiency virus 1 [Jones 2010]
- 0.0000004 mM for saquinavir; Human immunodeficiency virus 1 [Bonini 2010]
- 0.00000041 mM for 1-[2-Hydroxy-4-(2-hydroxy-indan-1-ylcarbamoyl)-5-phenyl-pentyl]-4-pyridin-3-ylmethyl-piperazine-2-carboxylic acid tert-butylamide (IC50: 0.41 nM); Human immunodeficiency virus 1 [Vacca 1994]
- 0.0000005 mM for (2S,2'S)-N,N'-[(2S,3R,4R,5S)-3,4-dihydroxy-1,6-diphenylhexane-2,5-diyl]bis(2-[[(2S)-3-(tert-butylsulfonyl)-2-(naphthalen-1-ylmethyl)propanoyl]amino]-3,3-dimethylbutanamide); Human immunodeficiency virus 1 [da Cunha 2009]
- 0.0000005 mM for (3aS,4S,7aR)-hexahydro-4H-furo[2,3-b]pyran-4-yl [(2S,3R)-3-hydroxy-4-{[(4-methoxyphenyl)sulfonyl](2-methylpropyl)amino}-1-phenylbutan-2-yl]carbamate (pH and temperature not specified in the publication); Human immunodeficiency virus 1 [Ghosh 2011]
- 0.0000005 mM for N-[(5S)-5-[[(4-aminophenyl)sulfonyl](2-methylpropyl)amino]-6-hydroxyhexyl]-Nalpha-(methoxycarbonyl)-beta-phenyl-L-phenylalaninamide (pH and temperature not specified in the publication); Human immunodeficiency virus 1 [Jones 2010]
- 0.00000055 mM for [1-Benzyl-2-hydroxy-4-(3-hydroxy-indan-1-ylcarbamoyl)-7-phenyl-hept-6-enyl]-carbamic acid tert-butyl ester (IC50: 0.55 nM); Human immunodeficiency virus 1 [Vacca 1994]
- 0.0000006 mM for (R)-N1-((2S,3R)-1-(benzo[b]thiophen-2-yl)-4-((3S,4aS,8aS)-3-(tert-butylcarbamoyl)octahydroisoquinolin-2(1H)-yl)-3-hydroxybutan-2-yl)-2-(quinoline-2-carboxamido)succinamide (wild-type protein, with 1 nM: 53% residual activity of wild-type protein, 54% residual activity of V32I mutant protein and 37% residual activity of V82A mutant protein); Human immunodeficiency virus 1 [Bonini 2010]
- 0.00000074 mM for (5S,8S,11S,12R,13R,14S,17S)-11,14-dibenzyl-17-[[(2S)-3-(tert-butylsulfonyl)-2-(naphthalen-1-ylmethyl)propanoyl]amino]-8-(2-carboxyethyl)-12,13-dihydroxy-2,2-dimethyl-5-(naphthalen-1-ylmethyl)-6,9,16-trioxo-3l6-thia-7,10,15-triazaicosan-20-oic acid 3,3-dioxide; Human immunodeficiency virus 1 [da Cunha 2009]
- 0.00000079 mM for (2S)-N-[(4S,7S,10S,11R,12R,13S)-10-benzyl-11,12-dihydroxy-4-(naphthalen-1-ylmethyl)-2,2-dioxido-5,8-dioxo-14-phenyl-7-(propan-2-yl)-2l6-thia-3,6,9-triazatetradecan-13-yl]-3-methyl-2-[[(2S)-2-[(methylsulfonyl)amino]-3-(naphthalen-1-yl)propanoyl]amino]butanamide); Human immunodeficiency virus 1 [da Cunha 2009]
- 0.00000079 mM for N,N'-[(2S,3R,4R,5S)-3,4-dihydroxy-1,6-diphenylhexane-2,5-diyl]bis(2-[[(2S)-3-(tert-butylsulfonyl)-2-(pyridin-4-ylmethyl)propanoyl]amino]-3-methylbutanamide); Human immunodeficiency virus 1 [da Cunha 2009]
- 0.0000008 mM for N-(1-{1-benzyl-3-[3-benzyl-1-(2-hydroxy-5-methyl-cyclopentyl)-2-oxo-pyrrolidin-3-yl]-2-hydroxy-propylcarbamoyl}-2-methyl-propyl)-nicotinamide (IC50: 0.8 nM); Human immunodeficiency virus 1 [Vacca 1994]
- 0.00000085 mM for (2S,2'S)-N,N'-[(2S,3R,4R,5S)-3,4-dihydroxy-1,6-diphenylhexane-2,5-diyl]bis(2-[[(2S)-2-amino-3-phenylpropanoyl]amino]-3-methylbutanamide); Human immunodeficiency virus 1 [da Cunha 2009]
- 0.00000089 mM for 2,3,4,5,5-pentahydroxy-N-[(2S,5S,8S,9R,10R,11S,14S,17S)-8,11,17-tribenzyl-9,10,20,21,22,23,23-heptahydroxy-3,6,13,16,19-pentaoxo-1-phenyl-5,14-di(propan-2-yl)-4,7,12,15,18-pentaazatricosan-2-yl]pentanamide; Human immunodeficiency virus 1 [da Cunha 2009]

Enzyme: EC 3.4.23.16: HIV-1 retropepsin.

References:
[Ringe 1994] Ringe, D. X-ray structures of retroviral proteases and their inhibitor-bound complexes (1994), Methods Enzymol., 241, 157-177.
[Vacca 1994] Vacca, J.P. Design of tight-binding inhibitors (1994), Methods Enzymol., 241, 311-334.
[Louis 1998] Louis, J.M.; Dyda, F.; Nashed, N.T.; Kimmel, A.R.; Davies, D.R. Hydrophilic peptides derived from the transframe region of Gag-Pol inhibit the HIV-1 protease (1998), Biochemistry, 37, 2105-2110.
[Ermolieff 1997] Ermolieff, J.; Lin, X.; Tang, J. Kinetic properties of saquinavir-resistant mutants of human immunodeficiency virus type 1 protease and their implications in drug resistance in vivo (1997), Biochemistry, 36, 12364-12370.
[Clemente 2004] Clemente, J.C.; Moose, R.E.; Hemrajani, R.; Whitford, L.R.; Govindasamy, L.; Reutzel, R.; McKenna, R.; Agbandje-McKenna, M.; Goodenow, M.M.; Dunn, B.M. Comparing the accumulation of active- and nonactive-site mutations in the HIV-1 protease (2004), Biochemistry, 43, 12141-12151.
[Tie 2005] Tie, Y.; Boross, P.I.; Wang, Y.F.; Gaddis, L.; Liu, F.; Chen, X.; Tozser, J.; Harrison, R.W.; Weber, I.T. Molecular basis for substrate recognition and drug resistance from 1.1 to 1.6 angstroms resolution crystal structures of HIV-1 protease mutants with substrate analogs (2005), FEBS J., 272, 5265-5277.
[Skalova 2006] Skalova, T.; Dohnalek, J.; Duskova, J.; Petrokova, H.; Hradilek, M.; Soucek, M.; Konvalinka, J.; Hasek, J. HIV-1 protease mutations and inhibitor modifications monitored on a series of complexes. Structural basis for the effect of the A71V mutation on the active site (2006), J. Med. Chem., 49, 5777-5784.
[Liu 2005] Liu, F.; Boross, P.I.; Wang, Y.F.; Tozser, J.; Louis, J.M.; Harrison, R.W.; Weber, I.T. Kinetic, stability, and structural changes in high-resolution crystal structures of HIV-1 protease with drug-resistant mutations L24I, I50V, and G73S (2005), J. Mol. Biol., 354, 789-800.
[Altman 2008a] Altman, M.D.; Ali, A.; Kumar Reddy, G.S.; Nalam, M.N.; Anjum, S.G.; Cao, H.; Chellappan, S.; Kairys, V.; Fernandes, M.X.; Gilson, M.K.; Schiffer, C.A.; Rana, T.M.; Tidor, B. HIV-1 protease inhibitors from inverse design in the substrate envelope exhibit subnanomolar binding to drug-resistant variants (2008), J. Am. Chem. Soc., 130, 6099-6113.
[Gohda 2006] Gohda, K. A quantitative structure-activity relationship study for structurally diverse HIV-1 protease inhibitors: Contribution of conformational flexibility to inhibitory activity (2006), J. Enzyme Inhib. Med. Chem., 21, 609-615.
[Lee 2008a] Lee, J.S.; Hattori, M.; Kim, J. Inhibition of HIV-1 protease and RNase H of HIV-1 reverse transcriptase activities by long chain phenols from the sarcotestas of Ginkgo biloba (2008), Planta Med., 74, 532-534.
[Boettcher 2008] Boettcher, J.; Blum, A.; Heine, A.; Diederich, W.E.; Klebe, G. Structural and kinetic analysis of pyrrolidine-based inhibitors of the drug-resistant Ile84Val mutant of HIV-1 protease (2008), J. Mol. Biol., 383, 347-357.
[Mosebi 2008] Mosebi, S.; Morris, L.; Dirr, H.W.; Sayed, Y. Active-site mutations in the South african human immunodeficiency virus type 1 subtype C protease have a significant impact on clinical inhibitor binding: kinetic and thermodynamic study (2008), J. Virol., 82, 11476-11479.
[Chang 2010] Chang, M.W.; Giffin, M.J.; Muller, R.; Savage, J.; Lin, Y.C.; Hong, S.; Jin, W.; Whitby, L.R.; Elder, J.H.; Boger, D.L.; Torbett, B.E. Identification of broad-based HIV-1 protease inhibitors from combinatorial libraries (2010), Biochem. J., 429, 527-532.
[Ghosh 2010] Ghosh, A.K.; Gemma, S.; Simoni, E.; Baldridge, A.; Walters, D.E.; Ide, K.; Tojo, Y.; Koh, Y.; Amano, M.; Mitsuya, H. Synthesis and biological evaluation of novel allophenylnorstatine-based HIV-1 protease inhibitors incorporating high affinity P2-ligands (2010), Bioorg. Med. Chem. Lett., 20, 1241-1246.
[Waibel 2009] Waibel, M.; Pitrat, D.; Hasserodt, J. On the inhibition of HIV-1 protease by hydrazino-ureas displaying the N-->C=O interaction (2009), Bioorg. Med. Chem., 17, 3671-3679.
[Lu 2010] Lu, D.; Sham, Y.Y.; Vince, R. Design, asymmetric synthesis, and evaluation of pseudosymmetric sulfoximine inhibitors against HIV-1 protease (2010), Bioorg. Med. Chem., 18, 2037-2048.
[da Cunha 2009] da Cunha, E.F.; Sippl, W.; de Castro Ramalho, T.; Ceva Antunes, O.A.; de Alencastro, R.B.; Albuquerque, M.G. 3D-QSAR CoMFA/CoMSIA models based on theoretical active conformers of HOE/BAY-793 analogs derived from HIV-1 protease inhibitor complexes (2009), Eur. J. Med. Chem., 44, 4344-4352.
[Bonini 2010] Bonini, C.; Chiummiento, L.; De Bonis, M.; Di Blasio, N.; Funicello, M.; Lupattelli, P.; Pandolfo, R.; Tramutola, F.; Berti, F. Synthesis of new thienyl ring containing HIV-1 protease inhibitors: promising preliminary pharmacological evaluation against recombinant HIV-1 proteases (2010), J. Med. Chem., 53, 1451-1457.
[Mahalingam 2010] Mahalingam, A.K.; Axelsson, L.; Ekegren, J.K.; Wannberg, J.; Kihlstroem, J.; Unge, T.; Wallberg, H.; Samuelsson, B.; Larhed, M.; Hallberg, A. HIV-1 protease inhibitors with a transition-state mimic comprising a tertiary alcohol: improved antiviral activity in cells (2010), J. Med. Chem., 53, 607-615.
[Khedkar 2010] Khedkar, V.M.; Ambre, P.K.; Verma, J.; Shaikh, M.S.; Pissurlenkar, R.R.; Coutinho, E.C. Molecular docking and 3D-QSAR studies of HIV-1 protease inhibitors (2010), J. Mol. Model., 16, 1251-1268.
[El Dine 2009] El Dine, R.S.; El Halawany, A.M.; Ma, C.M.; Hattori, M. Inhibition of the dimerization and active site of HIV-1 protease by secondary metabolites from the Vietnamese mushroom Ganoderma colossum (2009), J. Nat. Prod., 72, 2019-2023.
[Nalam 2010] Nalam, M.N.; Ali, A.; Altman, M.D.; Reddy, G.S.; Chellappan, S.; Kairys, V.; Ozen, A.; Cao, H.; Gilson, M.K.; Tidor, B.; Rana, T.M.; Schiffer, C.A. Evaluating the substrate-envelope hypothesis: structural analysis of novel HIV-1 protease inhibitors designed to be robust against drug resistance (2010), J. Virol., 84, 5368-5378.
[Vathipadiekal 2010] Vathipadiekal, V.; Umasankar, P.K.; Patole, M.S.; Rao, M. Molecular cloning, over expression, and activity studies of a peptidic HIV-1 protease inhibitor: designed synthetic gene to functional recombinant peptide (2010), Peptides, 31, 16-21.
[Jones 2010] Jones, K.L.; Holloway, M.K.; Su, H.P.; Carroll, S.S.; Burlein, C.; Touch, S.; DiStefano, D.J.; Sanchez, R.I.; Williams, T.M.; Vacca, J.P.; Coburn, C.A. Epsilon substituted lysinol derivatives as HIV-1 protease inhibitors (2010), Bioorg. Med. Chem. Lett., 20, 4065-4068.
[Ali 2010] Ali, A.; Reddy, G.S.; Nalam, M.N.; Anjum, S.G.; Cao, H.; Schiffer, C.A.; Rana, T.M. Structure-based design, synthesis, and structure-activity relationship studies of HIV-1 protease inhibitors incorporating phenyloxazolidinones (2010), J. Med. Chem., 53, 7699-7708.
[Ghosh 2011] Ghosh, A.K.; Chapsal, B.D.; Baldridge, A.; Steffey, M.P.; Walters, D.E.; Koh, Y.; Amano, M.; Mitsuya, H. Design and synthesis of potent HIV-1 protease inhibitors incorporating hexahydrofuropyranol-derived high affinity P2 ligands: structure-activity studies and biological evaluation (2011), J. Med. Chem., 54, 622-634.
[Ganguly 2011] Ganguly, A.K.; Alluri, S.S.; Caroccia, D.; Biswas, D.; Wang, C.H.; Kang, E.; Zhang, Y.; McPhail, A.T.; Carroll, S.S.; Burlein, C.; Munshi, V.; Orth, P.; Strickland, C. Design, synthesis, and X-ray crystallographic analysis of a novel class of HIV-1 protease inhibitors (2011), J. Med. Chem., 54, 7176-7183.
[Agniswamy 2019] Agniswamy, J.; Kneller, D.W.; Brothers, R.; Wang, Y.F.; Harrison, R.W.; Weber, I.T. Highly drug-resistant HIV-1 protease mutant PRS17 shows enhanced binding to substrate analogues (2019), ACS Omega, 4, 8707-8719 .